CTP biosynthesis via salvage pathway in Streptococcus equi subsp. zooepidemicus (strain MGCS10565)

Class: Pyrimidine metabolism

Sub-pathway: CTP from cytidine
Step 1 of 3: Uridine kinase, gene udk (Sez_0672), UniProt B4U220, EC 2.7.1.48
  uridine + ATP = UMP + ADP + H(+) [RHEA:16825]
  cytidine + ATP = CMP + ADP + H(+) [RHEA:24674]
  Location: Cytoplasm
  Evidence for the pathway: by sequence model
